Organism: Homo sapiens

Regulation collected from pathway and interaction resources:
Binding partners, no direction known: CD2AP [ELM, HPRD; PMID 16895919]; SH3KBP1 [ELM, HPRD; PMID 16895919]; TSG101 [HINT, Wang; PMID 24284069, 32424346, 35271311]

Intercellular roles and location: intracellular

Target: MVB12A
Identifier: Q96EY5
Protein name: Multivesicular body subunit 12A